9,10-epoxy-12-cis-octadecenoate (cpd23973) in ModelSEED biochemistry

formula C18H31O3, charge -1, mass 296.0; SMILES CCCCC/C=C\CC1OC1CCCCCCCC(=O)[O-]; InChIKey FBUKMFOXMZRGRB-YFHOEESVSA-M

Synonyms: (+/-)9(10)-EpOME; (12Z)-9,10-epoxyocta-dec-12-enoate; 8-[3-[(E)-oct-2-enyl]oxiran-2-yl]octanoate; 8-{3-[(2Z)-oct-2-en-1-yl]oxiran-2-yl}octanoate; 9,10-EODE; 9,10-epoxy-(12Z)-octadecenoate; 9,10-epoxy-12-cis-octadecenoic acid; 9,10-epoxy-12-octa-decenoate

MetaCyc CPD-13636; ChEBI 84023

Formed in:
- H2O2 + 2 Linoleate => 2 H+ + 9,10-epoxy-12-cis-octadecenoate + 12,13-epoxy-9-cis-octadecenoate (rxn23087, EC 1.11.2.-)
- Linoleate + 9(S)-HPOT <=> 9(S)-HOT + 9,10-epoxy-12-cis-octadecenoate (rxn41566, EC 1.11.2.3)
- O2 + Linoleate + Reduced flavin <=> H2O + H+ + Flavin + 9,10-epoxy-12-cis-octadecenoate (rxn57852)
Consumed in:
- H2O + 9,10-epoxy-12-cis-octadecenoate <=> 9,10-DHOA (rxn51845)
- O2 + 9,10-epoxy-12-cis-octadecenoate + reduced [NADPH--hemoprotein reductase] <=> H2O + H+ + 18-hydroxy-9,10-epoxy-(12Z)-octadecenoate + oxidized [NADPH--hemoprotein reductase] (rxn53528)